A KEGG ortholog group

Pathways
  MAPK signaling pathway - yeast (map04011)

Functional classification
  KEGG Orthology (KO) > Brite Hierarchies > Protein families: metabolism > Protein kinases
  Enzymes > 2. Transferases > 2.7  Transferring phosphorus-containing groups > 2.7.11  Protein-serine/threonine kinases > 2.7.11.1  non-specific serine/threonine protein kinase
  Protein kinases > Serine/threonine kinases: STE group > STE20 family

This ortholog is serine/threonine-protein kinase CLA4.
KEGG ortholog K19833
Symbol: CLA4
EC: 2.7.11.1

Genes in model organisms
  Saccharomyces cerevisiae (budding yeast): CLA4, SKM1

Cross-references
  COG: COG0515

References
  Cvrckova F et al. Ste20-like protein kinases are required for normal localization of cell growth and for cytokinesis in budding yeast. Genes Dev 9:1817-30 (1995) PMID:7649470
